An enzyme

Reaction:
* ATP + L-2,3-diaminopropanoate + citrate = AMP + diphosphate + 2-[(L-alanin-3-ylcarbamoyl)methyl]-2-hydroxybutanedioate

Reactions in KEGG:
* ATP + L-2,3-Diaminopropanoate + Citrate <=> AMP + Diphosphate + 2-[(L-Alanin-3-ylcarbamoyl)methyl]-2-hydroxybutanedioate (R12308)

Substrates:
* ATP; L-2,3-diaminopropanoate; citrate

Products:
* AMP; diphosphate; 2-[(L-alanin-3-ylcarbamoyl)methyl]-2-hydroxybutanedioate

Pathways:
* Biosynthesis of various other secondary metabolites (map00997)
* Metabolic pathways (map01100)
* Biosynthesis of secondary metabolites (map01110)

The enzyme described above: L-2,3-diaminopropanoate---citrate ligase
EC 6.3.2.54
Class: Ligases > Forming carbon-nitrogen bonds > Acid-D-amino-acid ligases (peptide synthases)
Systematic name: L-2,3-diaminopropanoate:citrate ligase (2-[(L-alanin-3-ylcarbamoyl)methyl]-2-hydroxybutanedioate-forming)
Also called: sbnE (gene name); 2-[(L-alanin-3-ylcarbamoyl)methyl]-2-hydroxybutanedioate synthtase

Comment:
* Requires Mg2+. The enzyme, characterized from the bacterium Staphylococcus aureus, is involved in the biosynthesis of the siderophore staphyloferrin B. It belongs to a class of siderophore synthases known as type A nonribosomal peptide synthase-independent synthases (NIS). Type A NIS enzymes are responsible for the formation of amide or ester bonds between polyamines or amino alcohols and a prochiral carboxyl group of citrate. The enzyme forms a citrate adenylate intermediate prior to ligation.

Orthologs:
* L-2,3-diaminopropanoate---citrate ligase (sbnE, K23372)

History:
* EC 6.3.2.54 created 2019

References:
* Dale SE et al. Role of siderophore biosynthesis in virulence of Staphylococcus aureus: identification and characterization of genes involved in production of a siderophore. Infect Immun 72:29-37 (2004) PMID:14688077
* Cheung J et al. Molecular characterization of staphyloferrin B biosynthesis in Staphylococcus aureus. Mol Microbiol 74:594-608 (2009) PMID:19775248
